Acetic acid Drug Metabolism Action Pathway (SMP0143858, PW145526)

Organism: Homo sapiens
Category: Drug Action

Compounds and other labels in the diagram
Acetic acid